Signalling family: HIPPO signaling pathway
Organism: Drosophila melanogaster
Source: FlyPhoneDB

Ligand -> receptor pairs (+ joins subunits):
- ds -> ft
- fj -> ft

Ligand-side genes: ds (Protein dachsous); fj (Extracellular serine/threonine protein kinase four-jointed)
Receptor genes: ft (Cadherin-related tumor suppressor)